3-dehydroquinate biosynthesis II (archaea)

Organisms with evidence: Methanocaldococcus jannaschii, Corynebacterium glutamicum ATCC 13032, Bacillus subtilis, Escherichia coli str. K-12 substr. MG1655, Arabidopsis thaliana, Halomonas elongata DSM 2581, Vibrio cholerae
Source: MetaCyc
The source copy stores no step order; order and directions below are inferred from shared metabolites.

Identifier: PWY-6160
Pathway class: 3-Dehydroquinate Biosynthesis
Part of: chorismate biosynthesis II (archaea)
Expected taxonomic range: Archaea

Reaction steps:
1. D-glyceraldehyde 3-phosphate => enolaldehyde + phosphate (EC 4.2.3.-; RXN-8075)
   enzyme: D-glyceraldehyde-3-phosphate phospholyase [Methanocaldococcus jannaschii], encoded by tpiA (MJ1528)
   follows step 3
2. enolaldehyde => methylglyoxal (RXN-10054; spontaneous)
3. methylglyoxal + β-D-fructose 1,6-bisphosphate => D-glyceraldehyde 3-phosphate + 6-deoxy-5-ketofructose 1-phosphate (EC 2.2.1.11; RXN-10053)
   enzyme: fructose 1,6-bisphosphate aldolase [Methanocaldococcus jannaschii], encoded by MJ1585
4. L-aspartate + ATP => L-aspartyl-4-phosphate + ADP (EC 2.7.2.4; ASPARTATEKIN-RXN)
   enzyme: aspartokinase [Corynebacterium glutamicum], encoded by lysCβ (Cgl0251)
   enzyme: aspartate kinase I [Bacillus subtilis], encoded by dapG (BSU16760); inhibited by meso-diaminopimelate; located in cytosol
   enzyme: aspartate kinase [Escherichia coli], encoded by thrA (b0002); activated by L-homoserine; inhibited by L-threonine (competitive), L-lysine
   enzyme: aspartate kinase [Methanocaldococcus jannaschii], encoded by MJ0571; cofactors: Mg2+; inhibited by L-threonine (competitive)
   enzyme: aspartate kinase [Escherichia coli], encoded by lysC (b4024); inhibited by L-lysine (allosteric), S-(2-aminoethyl)-L-cysteine, L-leucine; located in cytosol
   enzyme: aspartate kinase [Escherichia coli], encoded by metL (b3940); located in cytosol
   enzyme: aspartate kinase [Arabidopsis thaliana], encoded by AK3 (At3g02020)
   enzyme: aspartate kinase II [Bacillus subtilis], encoded by lysCβ (BSU28470); activated by ammonium, K+; inhibited by L-lysine (noncompetitive)
   enzyme: aspartokinase [Halomonas elongata DSM 2581], encoded by lysC (E1V8H0)
   enzyme: aspartate kinase III [Bacillus subtilis], encoded by yclM (BSU03790); activated by L-threonine (allosteric); inhibited by L-lysine (noncompetitive)
5. L-aspartyl-4-phosphate + NADPH + H+ <=> L-aspartate 4-semialdehyde + phosphate + NADP+ (EC 1.2.1.11; ASPARTATE-SEMIALDEHYDE-DEHYDROGENASE-RXN)
   enzyme: aspartate-semialdehyde dehydrogenase [Methanocaldococcus jannaschii], encoded by asd (MJ0205)
   enzyme: aspartate semialdehyde dehydrogenase [Arabidopsis thaliana], encoded by AT1G14810 (Q8VYI4)
   enzyme: aspartate-β-semialdehyde dehydrogenase [Vibrio cholerae], encoded by asd (VC_2036)
   enzyme: aspartate-semialdehyde dehydrogenase [Halomonas elongata DSM 2581], encoded by asd (E1VB58); inhibited by formaldehyde
   enzyme: aspartate-semialdehyde dehydrogenase [Escherichia coli], encoded by asd (b3433); inhibited by glutathione, boric acid, 5,5'-dithio-bis-2-nitrobenzoate, ammonium, Na+, L-2-amino-4-oxo-5-chloropentanoate (competitive), K+, iodoacetate (noncompetitive), p-hydroxymercuribenzoate (noncompetitive), tris, N-ethylmaleimide (noncompetitive), L-cystine; located in cytosol
   enzyme: aspartate semialdehyde dehydrogenase [Bacillus subtilis], encoded by asd (BSU16750)
6. 6-deoxy-5-ketofructose 1-phosphate + L-aspartate 4-semialdehyde => 2-amino-3,7-dideoxy-D-threo-hept-6-ulosonate + hydroxypyruvaldehyde phosphate (EC 2.2.1.10; RXN-10031)
   enzyme: 2-amino-3,7-dideoxy-D-threo-hept-6-ulosonate synthase [Methanocaldococcus jannaschii], encoded by aroA' (MJ0400)
   follows step 3
7. 2-amino-3,7-dideoxy-D-threo-hept-6-ulosonate + H2O + NAD+ => 3-dehydroquinate + ammonium + NADH + H+ (EC 1.4.1.24; RXN-10032)
   enzyme: dehydroquinate synthase [Methanocaldococcus jannaschii], encoded by aroB' (MJ1249)

Genes (14): tpiA, MJ1585, lysCβ, dapG, thrA, MJ0571, lysC, metL, AK3, yclM, asd, AT1G14810, aroA', aroB'
